Characterised fungal biosynthetic genes: UCS1025A (FunBGCs)

Organism: Acremonium sp. KY4917

Genes, in cluster order
- ucsA (QBC88145.1): polyketide synthase-nonribosomal peptide synthetase UcsA